One subsystem of Swainston2016 - Reconstruction of human metabolic network (Recon 2.2) (BioModels MODEL1603150001), a genome-scale metabolic model of Homo sapiens: 64 reactions.

- 3',5'-cyclic GMP(1-) [cytoplasm] <=> 3',5'-cyclic GMP(1-) [nucleus]. 35cGMP nuclear transport, no gene assigned.
- acetyl-CoA(4-) [cytoplasm] <=> acetyl-CoA(4-) [nucleus]. acetyl-CoA transport, nuclear, no gene assigned.
- acetylcholine [nucleus] <=> acetylcholine [cytoplasm]. Acetylcholin transport, nuclear trhough pores, no gene assigned.
- N-acetylneuraminate [cytoplasm] => N-acetylneuraminate [nucleus]. N-acetylneuraminate nuclear import, no gene assigned.
- S-adenosyl-L-homocysteine [cytoplasm] <=> S-adenosyl-L-homocysteine [nucleus]. S-adenosyl-L-homocysteine nuclear transport, no gene assigned.
- S-adenosyl-L-methionine [cytoplasm] <=> S-adenosyl-L-methionine [nucleus]. S-adenosyl-L-methionine nuclear transport, no gene assigned.
- ATP(4-) [cytoplasm] <=> ATP(4-) [nucleus]. ATP diffusion in nucleus, no gene assigned.
- biocytin [cytoplasm] <=> biocytin [nucleus]. biocytin transport, nuclear, no gene assigned. PMID 16011464, 5867120, 7758201, 8593541.
- biotinate [cytoplasm] <=> biotinate [nucleus]. Biotin transport, nuclear, no gene assigned. PMID 16011464, 5867120, 7758201, 8593541.
- choline [cytoplasm] <=> choline [nucleus]. Choline transport, nuclear through pores, no gene assigned.
- CMP-N-acetyl-beta-neuraminate(2-) [nucleus] => CMP-N-acetyl-beta-neuraminate(2-) [cytoplasm]. CMP-Sia nuclear export, no gene assigned.
- CO2 [nucleus] <=> CO2 [cytoplasm]. CO2 nuclear transport via diffusion, no gene assigned.
- coenzyme A(4-) [cytoplasm] <=> coenzyme A(4-) [nucleus]. coenzyme A transport, nuclear, no gene assigned.
- CTP(4-) [cytoplasm] <=> CTP(4-) [nucleus]. CTP diffusion in nucleus, no gene assigned.
- cytidine [cytoplasm] <=> cytidine [nucleus]. cytidine  transport in nucleus, no gene assigned.
- dATP(4-) [cytoplasm] <=> dATP(4-) [nucleus]. dATP diffusion in nucleus, no gene assigned.
- dCTP [cytoplasm] <=> dCTP [nucleus]. dCTP diffusion in nucleus, no gene assigned.
- dGTP [cytoplasm] <=> dGTP [nucleus]. dGTP diffusion in nucleus, no gene assigned.
- 2'-deoxyinosine-5'-diphosphate [cytoplasm] <=> 2'-deoxyinosine-5'-diphosphate [nucleus]. dIDP nuclear transport, no gene assigned.
- dITP(4-) [cytoplasm] <=> dITP(4-) [nucleus]. dITP nuclear transport, no gene assigned.
- deamido-NAD(+) [cytoplasm] <=> deamido-NAD(+) [nucleus]. dNAD transport, nuclear trhough pore, no gene assigned.
- dTDP(3-) [cytoplasm] <=> dTDP(3-) [nucleus]. dTDP nuclear transport, no gene assigned.
- dTTP(4-) [cytoplasm] <=> dTTP(4-) [nucleus]. dTTP diffusion in nucleus, no gene assigned.
- dUDP(3-) [cytoplasm] <=> dUDP(3-) [nucleus]. dUDP nuclear transport, no gene assigned.
- dUMP(2-) [cytoplasm] <=> dUMP(2-) [nucleus]. dUMP nuclear transport, no gene assigned.
- 2'-deoxyuridine [cytoplasm] <=> 2'-deoxyuridine [nucleus]. deoxyuridine  transport in nucleus, no gene assigned.
- formate [cytoplasm] <=> formate [nucleus]. Formate transport, nuclear, no gene assigned.
- GMP(2-) [cytoplasm] <=> GMP(2-) [nucleus]. GMP nuclear transport, no gene assigned.
- GTP(4-) [cytoplasm] <=> GTP(4-) [nucleus]. GTP diffusion in nucleus, no gene assigned.
- hydrogen peroxide [cytoplasm] <=> hydrogen peroxide [nucleus]. hydrogen peroxide nuclear transport, no gene assigned. PMID 2989289.
- H2O [nucleus] <=> H2O [cytoplasm]. H2O transport, nuclear, no gene assigned.
- all-trans-4-hydroxyretinoic acid [cytoplasm] <=> all-trans-4-hydroxyretinoic acid [nucleus]. 4-hydroxyretinoic acid transport, Nuclear, no gene assigned. PMID 1503811.
- IDP(3-) [cytoplasm] <=> IDP(3-) [nucleus]. IDP nuclear transport, no gene assigned.
- ITP(3-) [cytoplasm] <=> ITP(3-) [nucleus]. ITP nuclear transport, no gene assigned.
- L-lysinium(1+) [cytoplasm] <=> L-lysinium(1+) [nucleus]. L-lysine transport, nuclear, no gene assigned.
- myo-inositol 1,3,4,5,6-pentakisphosphate(10-) [cytoplasm] <=> myo-inositol 1,3,4,5,6-pentakisphosphate(10-) [nucleus]. inositol 1,3,4,5,6-pentakisphosphate nuclear transport (diffusion), no gene assigned.
- myo-inositol 1,3,4,6-tetrakisphosphate(8-) [cytoplasm] <=> myo-inositol 1,3,4,6-tetrakisphosphate(8-) [nucleus]. 1D-myo-Inositol 1,3,4,6-tetrakisphosphate nuclear transport (diffusion), no gene assigned.
- 1D-myo-inositol 1,4-bisphosphate(4-) [cytoplasm] <=> 1D-myo-inositol 1,4-bisphosphate(4-) [nucleus]. inositol 1,4-bisphosphate nuclear transport (diffusion), no gene assigned.
- 1D-myo-inositol 1-phosphate(2-) [cytoplasm] <=> 1D-myo-inositol 1-phosphate(2-) [nucleus]. inositol 1-phosphate nuclear transport (diffusion), no gene assigned.
- myo-inositol hexakisphosphate(12-) [cytoplasm] <=> myo-inositol hexakisphosphate(12-) [nucleus]. inositol hexakisphosphate nuclear transport (diffusion), no gene assigned.
- NAD(1-) [nucleus] <=> NAD(1-) [cytoplasm]. NAD transport, nuclear through pores, no gene assigned.
- ammonium [cytoplasm] <=> ammonium [nucleus]. ammonia nuclear transport, no gene assigned.
- nicotinate D-ribonucleotide(2-) [cytoplasm] <=> nicotinate D-ribonucleotide(2-) [nucleus]. NICRNT transport, nuclear trhough pore, no gene assigned.
- NMN(-) [cytoplasm] <=> NMN(-) [nucleus]. NMN transport, nuclear trhough pore, no gene assigned.
- Protein N6,N6,N6-trimethyl-L-lysine [nucleus] => Protein N6,N6,N6-trimethyl-L-lysine [endoplasmic reticulum]. protein trimethyl lysine transport (nucleus to ER), no gene assigned.
- superoxide [cytoplasm] <=> superoxide [nucleus]. superoxide anion transport via diffusion (nucleus), no gene assigned. PMID 12939409.
- dioxygen [cytoplasm] <=> dioxygen [nucleus]. O2 nuclear transport, no gene assigned.
- 4-oxo-retinoic acid [cytoplasm] <=> 4-oxo-retinoic acid [nucleus]. 4-oxo-retinoic acid transport, Nuclear, no gene assigned. PMID 1503811.
- 13-cis-oxo-retinoic acid [cytoplasm] <=> 13-cis-oxo-retinoic acid [nucleus]. 13-cis-4-oxo-retinoic acid transport, Nuclear, no gene assigned. PMID 1503811.
- phosphatidate(2-) [cytoplasm] <=> phosphatidate(2-) [nucleus]. phosphatidate transport, nuclear, no gene assigned.
- 1-phosphatidyl-1D-myo-inositol(1-) [cytoplasm] <=> 1-phosphatidyl-1D-myo-inositol(1-) [nucleus]. phosphatidylinositol nuclear transport (diffusion), no gene assigned.
- 1-phosphatidyl-1D-myo-inositol 4,5-bisphosphate [cytoplasm] <=> 1-phosphatidyl-1D-myo-inositol 4,5-bisphosphate [nucleus]. phosphatidylinositol 4,5-bisphosphate nuclear transport (diffusion), no gene assigned.
- 1-phosphatidyl-1D-myo-inositol 4-phosphate(3-) [cytoplasm] <=> 1-phosphatidyl-1D-myo-inositol 4-phosphate(3-) [nucleus]. phosphatidylinositol 4-phosphate nuclear transport (diffusion), no gene assigned.
- Peptidyl-L-lysine [extracellular space] <=> Peptidyl-L-lysine [nucleus]. peptide (lysine) nuclear transport via diffusion, no gene assigned.
- phosphate [nucleus] <=> phosphate [cytoplasm]. phosphate transport, nuclear, no gene assigned.
- 5-diphospho-1D-myo-inositol pentakisphosphate(13-) [cytoplasm] <=> 5-diphospho-1D-myo-inositol pentakisphosphate(13-) [nucleus]. 5-diphosphatidylinositol pentakisphosphate nuclear transport (diffusion), no gene assigned.
- triphosphate(5-) [cytoplasm] <=> triphosphate(5-) [nucleus]. Inorganic triphosphate transport through nuclear pore, no gene assigned.
- all-trans-retinoate [cytoplasm] <=> all-trans-retinoate [nucleus]. Retinoate transport, nuclear, no gene assigned. PMID 1503811.
- isotretinoin [cytoplasm] <=> isotretinoin [nucleus]. 13-cis-retinoic acid transport, nuclear, no gene assigned. PMID 1503811.
- uridine [cytoplasm] <=> uridine [nucleus]. uridine  transport in nucleus, no gene assigned.
- UTP(4-) [cytoplasm] <=> UTP(4-) [nucleus]. UTP diffusion in nucleus, no gene assigned.
- diphosphate(3-) [cytoplasm] <=> diphosphate(3-) [nucleus]. Transport reaction (EC 1.3.1.27), no gene assigned.
- calcitriol [cytoplasm] => calcitriol [nucleus]. tanslocation of 1-alpha,25-Dihydroxyvitamin D3 to nucleus, no gene assigned. PMID 16374421. 1-alpha,25-dihydroxy vitamin D3 binds to the vitamin D binding receptor protein, i.e. Located in the cytosol and together this complex is translocated to the nucelus. There it binds retenoid X-receptor and then to vitamin D response element located in the promotor region of selected genes.
- gamma-aminobutyric acid [cytoplasm] => gamma-aminobutyric acid [nucleus]. transport of GABA, no gene assigned. added during gap-filling, required for GABA role in cell proliferation.

Subsystem: Transport, nuclear